RIG-I activation induces cancer cell death
The Innate Immune Signalling Pathways: Turning RIG-I Sensor Activation against Cancer. Sandra Iurescia, et al. Cancers (Basel). 2020 Nov;12(11):3158. PMC7693898, F3

RIG-I activation induces cancer cell death. (a) Upon RIG-I activation, expression of the pro-apoptotic genes NOXA and PUMA is upregulated, followed by cytochrome c release out of mitochondria. Subsequent activation of caspase-9 results in execution of intrinsic apoptotic pathway. (b) RIG-I signalling can also induce expression of several pro-apoptotic factors including death receptors that trigger extrinsic apoptotic pathway by activating the caspases cascade. (c) Activated RIG-I promotes the recruitment of inflammasome adaptor protein ASC and caspase-1, which drives cleavage of pro-IL-1β and pro-IL-18 and gasdermin D. The N-terminal domain of gasdermin D translocates to the plasma membrane, causing cellular swelling and ultimately pyroptosis. ASC, Apoptosis-associated Speck with a Caspase-recruitment domain; DAMP, danger associated molecular pattern; IL, intereleukin; MAVS, mitochondrial anti-viral signalling.

Automatic matches of the figure's words to Homo sapiens gene names (unchecked): IL18, MAVS, PMAIP1, BBC3, BCL2, PYCARD
